Organism: Streptococcus pneumoniae (strain 70585)

Sub-pathway: L-asparagine from L-aspartate (ammonia route)
Step 1 of 1: Aspartate--ammonia ligase, gene asnA (SP70585_2043), UniProt C1CA16, EC 6.3.1.1
  L-aspartate + NH4(+) + ATP = L-asparagine + AMP + diphosphate + H(+) [RHEA:11372]
  Location: Cytoplasm
  Evidence for the pathway: by sequence model

Pathway: L-asparagine biosynthesis (amino-acid biosynthesis) in Streptococcus pneumoniae (strain 70585).
